# mmu-miR-382-5p

Organism: Mus musculus
Source: miRTarBase
Content: experimentally tested microRNA to target interactions; genes are those of the organism named

Repressed targets with strong evidence (1):
- Klk5 (kallikrein related-peptidase 5): Luciferase reporter assay (site UGAGAAUGCUGAAGAUAACUUC); PMID 22202692

Weak evidence from HITS-CLIP, PMID 21258322 (6):
- Zfp157 (zinc finger protein 157)
- Trim65 (tripartite motif-containing 65)
- Xpo7 (exportin 7)
- Akap5 (A kinase anchor protein 5)
- 4933427D06Rik (RIKEN cDNA 4933427D06 gene)
- Tceanc2 (transcription elongation factor A (SII) N-terminal and central domain containing 2)

Weak evidence from HITS-CLIP, PMID 23142080 (4):
- Aass (aminoadipate-semialdehyde synthase)
- Cnnm1 (cyclin M1)
- Lbr (lamin B receptor)
- Spryd4 (SPRY domain containing 4)

Weak evidence from HITS-CLIP, PMID 25083871 (1):
- Msi2 (musashi RNA-binding protein 2)
